MNXR196754: reaction in the MetaNetX namespace

Reaction: 1-phenyl-3-(2,4,6-trihydroxyphenyl)propane-1,3-dione (MNXM1364770) + H(+) (MNXM1) = 2,5,7-trihydroxy-2-phenyl-2,3-dihydro-4H-chromen-4-one (MNXM26602)
Mass and charge balanced.
Compounds:
- 1-phenyl-3-(2,4,6-trihydroxyphenyl)propane-1,3-dione (MNXM1364770; seedM:cpd31905), C15H11O5, charge -1, SMILES O=C(C=C([O-])C1=CC=CC=C1)C1=C(O)C=C(O)C=C1O
- H(+) (MNXM1; mnx:PROTON), H, charge 1, SMILES [H+]
- 2,5,7-trihydroxy-2-phenyl-2,3-dihydro-4H-chromen-4-one (MNXM26602; chebi:142232), C15H12O5, charge 0, SMILES O=C1CC(O)(C2=CC=CC=C2)OC2=C1C(O)=CC(O)=C2

The same reaction in each source database:
- ModelSEED rxn45555: 2,5,7-trihydroxyflavanone = 1-phenyl-3-(2,4,6-trihydroxyphenyl)propane-1,3-dione
